Organism: Leptospira borgpetersenii serovar Hardjo-bovis (strain L550)

Sub-pathway: heme O from protoheme
Step 1 of 1: Protoheme IX farnesyltransferase, gene ctaB (LBL_0272), UniProt Q055W1, EC 2.5.1.141
  heme b + (2E,6E)-farnesyl diphosphate + H2O = Fe(II)-heme o + diphosphate [RHEA:28070]
  Location: Cell inner membrane; Multi-pass membrane protein
  Function: Converts heme B (protoheme IX) to heme O by substitution of the vinyl group on carbon 2 of heme B porphyrin ring with a hydroxyethyl farnesyl side group.
  Evidence for the pathway: by sequence model

Pathway: heme O biosynthesis (porphyrin-containing compound metabolism) in Leptospira borgpetersenii serovar Hardjo-bovis (strain L550).
